Left side:
- mogroside IIIE: CHEBI:232044; formula C48H82O19, charge 0; SMILES C[C@H](CC[C@@H](O[C@@H]1O[C@H](CO)[C@@H](O)[C@H](O)[C@H]1O[C@@H]1O[C@H](CO)[C@@H](O)[C@H](O)[C@H]1O)C(C)(C)O)[C@H]1CC[C@@]2(C)[C@@H]3CC=C4[C@@H](CC[C@H](O[C@@H]5O[C@H](CO)[C@@H](O)[C@H](O)[C@H]5O)C4(C)C)[C@]3(C)[C@H](O)C[C@]12C
- UDP-alpha-D-glucose [UDP-α-D-glucose(2−)]: CHEBI:58885; formula C15H22N2O17P2, charge -2; SMILES O=c1ccn([C@@H]2O[C@H](COP(=O)([O-])OP(=O)([O-])O[C@H]3O[C@H](CO)[C@@H](O)[C@H](O)[C@H]3O)[C@@H](O)[C@H]2O)c(=O)[nH]1
Right side:
- isomogroside IV: CHEBI:230512; formula C54H92O24, charge 0; SMILES C[C@H](CC[C@@H](O[C@@H]1O[C@H](CO)[C@@H](O)[C@H](O)[C@H]1O[C@@H]1O[C@H](CO)[C@@H](O)[C@H](O)[C@H]1O)C(C)(C)O)[C@H]1CC[C@@]2(C)[C@@H]3CC=C4[C@@H](CC[C@H](O[C@@H]5O[C@H](CO)[C@@H](O[C@@H]6O[C@H](CO)[C@@H](O)[C@H](O)[C@H]6O)[C@H](O)[C@H]5O)C4(C)C)[C@]3(C)[C@H](O)C[C@]12C
- UDP [UDP(3−)]: CHEBI:58223; formula C9H11N2O12P2, charge -3; SMILES O=c1ccn([C@@H]2O[C@H](COP(=O)([O-])OP(=O)([O-])[O-])[C@@H](O)[C@H]2O)c(=O)[nH]1
- H(+) [hydron]: CHEBI:15378; formula H, charge 1; SMILES [H+]
Reaction SMILES (left to right): [H][C@@]12CC=C3C(C)(C)[C@@H](O[C@@H]4O[C@H](CO)[C@@H](O)[C@H](O)[C@H]4O)CC[C@@]3([H])[C@]1(C)[C@H](O)C[C@@]1(C)[C@@]2(C)CC[C@]1([H])[C@H](C)CC[C@@H](O[C@@H]1O[C@H](CO)[C@@H](O)[C@H](O)[C@H]1O[C@@H]1O[C@H](CO)[C@@H](O)[C@H](O)[C@H]1O)C(C)(C)O.O=C1C=CN([C@@H]2O[C@H](COP(=O)([O-])OP(=O)([O-])O[C@H]3O[C@H](CO)[C@@H](O)[C@H](O)[C@H]3O)[C@@H](O)[C@H]2O)C(=O)N1>>[H][C@@]12CC=C3C(C)(C)[C@@H](O[C@@H]4O[C@H](CO)[C@@H](O[C@@H]5O[C@H](CO)[C@@H](O)[C@H](O)[C@H]5O)[C@H](O)[C@H]4O)CC[C@@]3([H])[C@]1(C)[C@H](O)C[C@@]1(C)[C@@]2(C)CC[C@]1([H])[C@H](C)CC[C@@H](O[C@@H]1O[C@H](CO)[C@@H](O)[C@H](O)[C@H]1O[C@@H]1O[C@H](CO)[C@@H](O)[C@H](O)[C@H]1O)C(C)(C)O.O=C1C=CN([C@@H]2O[C@H](COP(=O)([O-])OP(=O)([O-])[O-])[C@@H](O)[C@H]2O)C(=O)N1.[H+]
Status: approved, chemically balanced.

Enzymes curated in Swiss-Prot (1 proteins, 1 organisms):
- Siraitia grosvenorii (Monk's fruit) (Momordica grosvenorii): UGT720-269-1, Mogroside I-A1 synthase (P0DO66; physiological direction left-to-right; experimental; PMID:27821754)

Literature: PMID:27821754

These participants make up RHEA:81919: mogroside IIIE + UDP-alpha-D-glucose = isomogroside IV + UDP + H(+)
